MNXR146472: beta-D-galactosyl-(1->3)-N-acetyl-beta-D-galactosaminide alpha-2,3-sialyltransferase

Reaction: CMP + GT1b = GD1b + CMP-N-acetylneuraminate
Not balanced or not checked.
Compounds:
- CMP (MNXM1103302; chebi:60377), C9H12N3O8P, charge -2, SMILES NC1=NC(=O)N([C@@H]2O[C@H](COP(=O)([O-])[O-])[C@@H](O)[C@H]2O)C=C1
- GT1b (MNXM732824; keggG:G00116)
- GD1b (MNXM727124; keggG:G00115)
- CMP-N-acetylneuraminate (MNXM728327; keggG:G10616)
EC numbers: 2.4.3.2 (beta-D-galactosyl-(1->3)-N-acetyl-beta-D-galactosaminide alpha-2,3-sialyltransferase)

The same reaction in each source database:
- KEGG R05949: CMP-N-acetylneuraminate + GD1b <=> CMP + GT1b
